Relations of Homo sapiens PCDHGB2 in Comparative Toxicogenomics Database, through Pathway Commons
Gene-to-gene relations here were derived automatically, often by joining two papers through a shared chemical. They need not mean that one gene acts on the other.

PCDHGB2 has its expression controlled by TGFB1 [PMID 30165855].
PCDHGB2 is affected by 17beta-estradiol [PMID 30165855]; 2,2',5,5'-tetrachlorobiphenyl [PMID 36804509]; N(alpha)-methyl-L-tryptophan [PMID 31054353]; aflatoxin B1 [PMID 27153756]; amosite asbestos [PMID 29626692]; crocidolite asbestos [PMID 29626692]; doxorubicin [PMID 29803840]; methylarsonous acid [PMID 18448484]; sodium arsenite [PMID 18448484]; valproic acid [PMID 29154799].